A lipid-related gene of Saccharomyces cerevisiae S288c (LIPID MAPS Proteome Database).

EC Number: 2.7.1.91
Biophysicochemical Properties: Kinetic parameters: KM=2 uM for dihydrosphingosine ;
Biophysicochemical Properties: Kinetic parameters: KM=2 uM for dihydrosphingosine {ECO:0000269 PubMed:9677363};
Catalytic Activity: ATP + phytosphingosine = ADP + phytosphingosine 1-phosphate.
Catalytic Activity: ATP + sphinganine = ADP + sphinganine 1- phosphate.
Function: Catalyzes the phosphorylation of the sphingoid long chain bases dihydrosphingosine (DHS or sphinganine) and phytosphingosine (PHS) to form dihydrosphingosine 1-phosphate (DHS-1P) and phytosphingosine 1-phosphate (PHS-1P) respectively. Redundant to LCB4, is only responsible for few percent of the total activity. Involved in the biosynthesis of sphingolipids and ceramides. Involved in heat-induced transient cell cycle arrest. Accumulation of phosphorylated sphingoid long chain bases (LCBPs) stimulates calcium influx and activates calcineurin signaling. Involved in heat-stress resistance. {ECO:0000269 PubMed:11056159, ECO:0000269 PubMed:11102354, ECO:0000269 PubMed:11278643, ECO:0000269 PubMed:12493772, ECO:0000269 PubMed:9677363}.
Similarity: Contains 1 DAGKc domain. {ECO:0000255 PROSITE- ProRule:PRU00783}.
Subcellular Location: Golgi apparatus membrane {ECO:0000269 PubMed:12493772}; Peripheral membrane protein {ECO:0000269 PubMed:12493772}.
Subcellular Location: Golgi apparatus membrane ; Peripheral membrane protein .
KEGG pathways: Metabolic pathways; Sphingolipid metabolism; Sphingosine degradation
BioCyc pathways: sphingolipid recycling and degradation (yeast)
Reactome pathways: Association of TriC/CCT with target proteins during biosynthesis; Chaperonin-mediated protein folding; Glycosphingolipid metabolism; Metabolism; Metabolism of lipids and lipoproteins; Metabolism of proteins; Protein folding; Signaling by VEGF; Signal Transduction; Sphingolipid de novo biosynthesis; Sphingolipid metabolism; VEGFA-VEGFR2 Pathway; VEGFR2 mediated cell proliferation
GO function: ATP binding (IEA); D-erythro-sphingosine kinase activity (IDA); diacylglycerol kinase activity (IEA); NAD+ kinase activity (IEA); sphinganine kinase activity (IEA)
GO process: calcium-mediated signaling (IMP); protein kinase C-activating G-protein coupled receptor signaling pathway (IEA); response to heat (IDA); sphingolipid metabolic process (IDA)
GO component: Golgi apparatus (IDA); membrane (IDA)
Domains: ATP-NAD kinase-like domain; Diacylglycerol kinase, catalytic domain

This is LCB5, sphinganine kinase LCB5 (Saccharomyces cerevisiae S288c).